endostar protein
Homo sapiens, Comparative Toxicogenomics Database, MeSH C522911

Effects on cell and tissue processes:
- endostar protein results in increased negative regulation of cell migration, in Microvessels, Endothelial Cells, Cells, Cultured (PMID 30536793)
